Aging_Study_Quadrant4 (Virtual Cell model, repository virtualcell/vcdb)

cloned from '705dataset4' owned by user pallyjoel
cloned from '2012-06-08-SampleBistab' owned by user mblinov
cloned from '2012-05-17-SampleBistab' owned by user pallyjoel
cloned from '2012-05-01-bistab' owned by user mblinov
cloned from '2012-04-24-bistab' owned by user pallyjoel
cloned from '2012-04-05-bistab' owned by user mblinov


Species
- Frailty: initial 65
- Robustness: initial 35
- IL6: initial 0.00623
- IGF1: initial 69
- Death: initial 0

Reactions
1. r1: (nothing) => IGF1
   modifier: IL6 (lowers the rate)
   rate = (k2 / (1.0 + ((KscalIL6 * IL6) ^ m)))
   in Blood
2. r2: IL6 => (nothing)
   rate = (k3 + (k4 * IL6))
   in Blood
3. r3: IGF1 => (nothing)
   rate = (k5 + (k6 * IGF1))
   with k5 = 0 uM.s-1, k6 = 0.0106 s-1
   in Blood
4. r4: Frailty <=> Robustness
   modifier: IGF1 (raises the rate)
   rate = (kr * Frailty * IGF1)
   in Blood
5. r5: Robustness <=> Frailty
   modifier: IL6 (raises the rate)
   rate = (kf * Robustness * IL6)
   in Blood
6. r6: Frailty <=> Death
   modifier: IL6 (raises the rate)
   rate = (kd * Frailty * IL6)
   in Blood
7. r0: (nothing) => IL6
   modifier: IGF1 (lowers the rate)
   rate = (k1 / (1.0 + ((KscalIGF * IGF1) ^ n)))
   in Blood

Parameters
k1 = 0.022; k2 = 27.19; k3 = 0 uM.s-1; k4 = 0.06772 s-1; n = 2; kr = 1 uM-1.s-1; kf = 1 uM-1.s-1; kd = 0.001 uM-1.s-1; m = 2; KscalIL6 = 1000 uM-1; KscalIGF = 0.1 uM-1